Action of Hedgehog signaling pathway
Molecular Mechanisms of Adipogenesis: The Anti-adipogenic Role of AMP-Activated Protein Kinase. Bilal Ahmad, et al. Front Mol Biosci. 2020;7:76. PMC7226927, F5

Mechanism of action of Hedgehog signaling pathway. Hh, Hedgehog protein; DISP, dispatched protein; PTCH, patched protein; SMO, Smoothened protein; Gli 1,2,3, glioblastoma gene 1,2,3.

Automatic matches of the figure's words to Homo sapiens gene names (unchecked): SMO, GLI3, GLI2
